Glycerol kinase (GUT1, YHL032C, UniProt P32190); also called GK, Glycerokinase, ATP:glycerol 3-phosphotransferase

Organism: Saccharomyces cerevisiae S288C
EC: 2.7.1.30
General function: Involved in phosphotransferase activity, alcohol group as acceptor
Specific function: ATP + glycerol = ADP + sn-glycerol 3- phosphate

Pathways:
Glycerol metabolism (PW002407); Glycerolipid metabolism (ec00561)

Reactions:
Glycerol + Adenosine triphosphate => ADP + Glycerol 3-phosphate
Adenosine triphosphate + Glycerol => Glycerol 3-phosphate + hydron + ADP

Metabolites:
Glycerol 3-phosphate; Adenosine triphosphate; Glycerol; hydron; ADP

Gene Ontology:
Function: glycerol kinase activity; catalytic activity; transferase activity; transferase activity, transferring phosphorus-containing groups; kinase activity; phosphotransferase activity, alcohol group as acceptor
Process: glycerol-3-phosphate metabolic process; metabolic process; primary metabolic process; carbohydrate metabolic process; small molecule metabolic process; alcohol metabolic process; polyol metabolic process; alditol metabolic process; glycerol metabolic process

References:
PMID 8358828, PMID 8091229, PMID 17563356